SEED subsystem: Creatine and Creatinine Degradation

Creatine is a naturally occurring amino acid that is used to store and supply energy to muscle cells in vertebrates. Creatine is found in the blood, brain, and muscle of many organisms. The enzyme creatine kinase adds a phosphate to creatine (creatine + ATP = creatine-phosphate + ADP + 2 H+ ), generating creatine-phosphate (PCr).
Creatinine (Crn) is a breakdown product of creatine phosphate in muscle, and is usually produced at a fairly constant rate by the body in a nonenzymatic process. Creatinine is not reabsorbed, and is mainly filtered by the kidney and excreted in the urine. Both creatine and creatinine can be used by microorganisms as carbon and nitrogen sources.
In contrast to the nonenzymatic conversion of Cr and PCr to Crn in vertebrates, a growing number of microorganisms are being discovered to express specific enzymes for the degradation of Cr and Crn. Several lines of evidence suggest an involvement of microbial Cr and Crn degradation in vertebrate physiology and pathology. Bacteria and fungi capable of degrading Cr and Crn have been identified in chicken and pigeon droppings, human urine and feces , as well as the bacterial flora of the human colon.
At least four alternative microbial creatinine degradation pathways have been discovered (see Notes).

variants:
1.0 - Crn is degraded to 1-methylhydantoin and ammonia; a single enzyme displays both cytosine deaminase and Crn deaminase activity

Literature:
Creatine transporters: a reappraisal. Speer O Molecular and cellular biochemistry 2004 Jan-Feb14977199
Creatine and creatinine metabolism. Wyss M Physiological reviews 2000 Jul, PMID 10893433